# AdoMet-dependent rRNA methyltransferase SPB1 (SPB1, YCL054W, UniProt P25582); also called 2'-O-ribose RNA methyltransferase, S-adenosyl-L-methionine-dependent methyltransferase, Suppressor of PAB1 protein 1

Organism: Saccharomyces cerevisiae S288C
EC: 2.1.1.167
Location: Nucleus, nucleolus
General function: Involved in methyltransferase activity
Specific function: Required for proper assembly of pre-ribosomal particles during the biogenesis of the 60S ribosomal subunit. Specifically methylates the guanosine in position 2922 of the 25S rRNA at the stage of 27S pre-rRNA maturation. Methylates also the uridine in position 2921 in the absence of methylation of this residue guided by snoRNA snR52 at the stage of 35S pre-rRNA maturation

## Metabolites
S-Adenosylhomocysteine; S-Adenosylmethionine

## Gene Ontology
Component: organelle; membrane-bounded organelle; intracellular membrane-bounded organelle; nucleus
Function: catalytic activity; transferase activity; transferase activity, transferring one-carbon groups; methyltransferase activity; binding; nucleic acid binding
Process: one-carbon metabolic process; methylation; metabolic process; rRNA metabolic process; macromolecule metabolic process; rRNA processing; rRNA modification; rRNA methylation; cellular metabolic process; cellular macromolecule metabolic process; RNA metabolic process; ncRNA metabolic process

## References
PMID 1574125, PMID 1441748, PMID 10556316, PMID 10648622, PMID 12374754, PMID 14636587, PMID 15546625, PMID 17330950, PMID 17563356, PMID 18407956